# beta-Caryophyllene
KEGG compound C09629
Also called: Caryophyllene; (-)-beta-Caryophyllene

Properties:
  Formula: C15H24
  Exact mass: 204.1878
  Mol weight: 204.35

Reactions:
  trans,trans-Farnesyl diphosphate <=> beta-Caryophyllene + Diphosphate (R08541, EC 4.2.3.57)

Pathways:
  Sesquiterpenoid and triterpenoid biosynthesis (map00909)
  Metabolic pathways (map01100)
  Biosynthesis of secondary metabolites (map01110)

Classification:
  Lipids > PR  Prenol lipids > PR01 Isoprenoids > PR0103 C15 isoprenoids (sesquiterpenes) > PR010312 Caryophyllane sesquiterpenoids
  Phytochemical compounds > Terpenoids > Sesquiterpenoids (C15) > Humulenes

Cross-references:
  CAS: 87-44-5
  PubChem: 11819
  LIPIDMAPS: LMPR0103120001
  KNApSAcK: C00003110
  NIKKAJI: J3.212C
